Mechanotransduction signalling for osteogenesis of human mesenchymal stem cells (hMSCs)
Recent Advances in Mechanically Loaded Human Mesenchymal Stem Cells for Bone Tissue Engineering. Kar Wey Yong, et al. Int J Mol Sci. 2020 Aug;21(16):5816. PMC7461207, F3

Mechanotransduction signalling for osteogenesis of human mesenchymal stem cells (hMSCs). (A) VEGF signalling pathway: VEGF is produced and released into extracellular fluid to bind to its receptor and activate the ERK 1/2-RUNX2 signalling pathway. (B) ERK 1/2-RUNX2 pathway: a common pathway shared by many types of mechanical loading to induce osteogenesis. (C) Dynamic stretching increases the production of long non-coding RNA H19 (lncRNAH19) to inhibit the function of miR-138 in blocking the FAK-ERK 1/2-RUNX2 signalling pathway. (D) Notch signalling pathway: dynamic stretching enhances the production and release of JAG1 into extracellular fluid, which binds to the Notch receptor to inhibit the role of HDAC1 in blocking the Wnt/β-catenin pathway involved in osteogenesis. (E) Through TRPV4 channel, perfusion activates calcineurin, which increases the nuclear translocation of NFATc1, which forms a complex with OSX to induce osteogenesis. (F) BMP-2 signalling pathway: BMP-2 is produced and released into extracellular fluid to bind to its receptor, which then enhances the nuclear translocation of phosphorylated Smad 1/5/8 for triggering osteogenesis.

Text mining of the figure suggests these Homo sapiens genes: TRPV4, BMP2, SMAD1, FOS, RUNX2
